Pathway: 1-deoxy-D-xylulose 5-phosphate biosynthesis
Organism: Thermomicrobium roseum (strain ATCC 27502 / DSM 5159 / P-2)

Class: Metabolic intermediate biosynthesis

Sub-pathway: 1-deoxy-D-xylulose 5-phosphate from D-glyceraldehyde 3-phosphate and pyruvate
Step 1 of 1: 1-deoxy-D-xylulose-5-phosphate synthase, gene dxs (trd_1276), UniProt B9L1L6, EC 2.2.1.7
  D-glyceraldehyde 3-phosphate + pyruvate + H(+) = 1-deoxy-D-xylulose 5-phosphate + CO2 [RHEA:12605]
  Cofactors: Mg(2+), thiamine diphosphate
  Function: Catalyzes the acyloin condensation reaction between C atoms 2 and 3 of pyruvate and glyceraldehyde 3-phosphate to yield 1-deoxy-D-xylulose-5-phosphate (DXP).
  Evidence for the pathway: by sequence model
